mannosylglucosylglycerate biosynthesis I (MetaCyc pathway)

4 reactions in ModelSEED biochemistry, ordered through shared intermediates.

1. 3-Phosphoglycerate + UDP-GLUCOSE <=> UDP + H+ + 2-O-(alpha-D-Glucopyranosyl)-3-phospho-D-glycerate
  RXN-12041.c, rxn22342; EC 2.4.1.-; dG'0 -3.9 +/- 0.6 kcal/mol (eQuilibrator)
2. GDP-mannose + 2-O-(alpha-D-Glucopyranosyl)-3-phospho-D-glycerate <=> GDP + H+ + 2-[2-O-(alpha-D-mannopyranosyl)-alpha-D-glucopyranosyl]-3-phospho-D-glycerate
  mannosylglucosyl-3-phosphoglycerate synthase, rxn22324; EC 2.4.1.270
3. H2O + 2-[2-O-(alpha-D-mannopyranosyl)-alpha-D-glucopyranosyl]-3-phospho-D-glycerate => Phosphate + 2-[2-O-(alpha-D-mannopyranosyl)-alpha-D-glucopyranosyl]-D-glycerate
  2-(alpha-D-glucopyranosyl)-3-phospho-D-glycerate phosphatase, rxn22340; EC 3.1.3.-; dG'0 -3.5 +/- 1.5 kcal/mol (dGPredictor)
4. UDP-glucose + 3-Phosphoglycerate <=> UDP + H+ + 2-O-(alpha-D-Glucopyranosyl)-3-phospho-D-glycerate
  RXN-12041.c.metaexp.CPD-12575, rxn37102; EC 2.4.1.-; dG'0 -3.3 +/- 0.7 kcal/mol (eQuilibrator)

Classes: Mannosylglucosylglycerate Biosynthesis; Organic Solute Biosynthesis; Metabolic Regulator Biosynthesis